Glycine biosynthesis in Staphylococcus aureus (strain Newman)

Class: Amino-acid biosynthesis

Sub-pathway: glycine from L-serine
Step 1 of 1: Serine hydroxymethyltransferase, gene glyA (NWMN_2017), UniProt A6QIV7, EC 2.1.2.1
  (6R)-5,10-methylene-5,6,7,8-tetrahydrofolate + glycine + H2O = (6S)-5,6,7,8-tetrahydrofolate + L-serine [RHEA:15481]
  Cofactors: pyridoxal 5'-phosphate
  Location: Cytoplasm
  Evidence for the pathway: by sequence model
